Defective pro-SFTPB causes SMDP1 and RDS

Organism: Homo sapiens
Source: Reactome R-HSA-5688031

Part of: Diseases associated with surfactant metabolism

Pulmonary surfactant-associated protein B (SFTPB), amongst other roles, is a component of surfactant, a surface-active film that helps reduce surface tension in alveoli. Defects in the SFTPB gene result in loss-of-function SFTPB proteins and accumulation of partially-processed , inactive pro-SFTPC in alveoli. Defects in SFTPB can cause pulmonary surfactant metabolism dysfunction 1 (SMDP1; MIM:265120), a rare lung disorder due to impaired surfactant homeostasis characterised by alveoli filling with floccular material. Excessive lipoprotein accumulation in the alveoli results in a form of respiratory distress syndrome in premature infants (RDS; MIM:267450) (Vorbroker et al. 1995, Li et al. 2004, Wert et al. 2009, Whitsett et al. 2015).
PMID: 19220077, 25621661, 15049696, 7537464

Steps:

(1) Defective pro-SFTPB does not translocate from ER membrane to multivesicle body
Surfactant proteins (SFTPs) are trafficked from the ER membrane to lamellar bodies (LBs) via the multi-vesicle body (MVB). The pro-SFTPs B and C are cleaved to produce functional SFTPs. Absence of proSFTPB and mature SFTPB proteins are associated with nonsense and frame-shift mutations in the SFTPB gene. These defects can cause pulmonary surfactant metabolism dysfunction 1 (SMDP1; MIM:265120), a rare lung disorder due to impaired surfactant homeostasis characterised by alveoli filling with floccular material. Excessive lipoprotein accumulation in the alveoli results in a form of respiratory distress syndrome in premature infants (RDS; MIM:267450). A common mutation causing RDS is a frameshift mutation consisting of a substitution of GAA for C in codon 121 (Nogee et al. 1994). Another frameshift mutation causing RDS is 457delC (Tredano et al. 1999).
Failed reaction: it does not take place, and no products form. Normal inputs: pro-SFTPB mutants
Takes place in: endoplasmic reticulum membrane
Where:
  pro-SFTPB mutants = any of SFTPB P121Efs*95, SFTPB Q45Kfs*8
  SFTPB P121Efs*95: with Replacement of residues 121 to 214 by EPWSSTTSRTRLTQTASVCTWACANPGSQSQSRSQGCQTPCPNLCGTLCQTLCWTSSSSLCCPGPSRRGLGLTHRISPSSNSPFLSPIAGSAGL
  SFTPB Q45Kfs*8: with Replacement of residues 45 to 381 by KHCSAEP
PMID: 10571948, 8163685

Genes (1): SFTPB